Caption: Hyperoxia treatment effect over the immune response. The adenosinergic pathway is altered, presenting a modification in the activity of the effector and regulatory T cells. MDSC recruitment and activity are modified, while PMNs are altered, leading to an immunopermissive TME.
Paper: Implications of Hyperoxia over the Tumor Microenvironment: An Overview Highlighting the Importance of the Immune System. Ana Belén Herrera-Campos, et al. Cancers (Basel). 2022 Jun;14(11):2740. PMC9179641, F2
Pathway figure: Implications of Hyperoxia over the Tumor Microenvironment: An Overview Highlighting the Importance of the Immune System
